PLCB2 (phospholipase C, beta 2)
Signalling relations curated in SPIKE. Organism: Homo sapiens.

Member of: PLC-beta (family)
Upstream: MYC inhibits (-) PLCB2 by transcription regulation. MYC putative target genes [Zeller 2006, PMID 17093053]
Upstream: G beta gamma/C  activates (+) PLCB2 by physical interaction [Han 2011, PMID 21693623]
Upstream: GNA11 activates (+) PLCB2 by phosphorylation [Hsieh 1992, PMID 1333052] [Naor 1986, PMID 3017978]
Downstream: PLCB2 activates (+) PI(4,5)P2 [Nishizuka 1992, PMID 1411571]
Interacts with: MAP2K3 (IP) [PMID 16189514]; ALK (Y2H) [PMID 17145710]; MAP2K6 (IP) [PMID 16189514]